EC 3.5.3.8: formimidoylglutamase

Reaction catalysed:
- N-formimidoyl-L-glutamate + H2O = formamide + L-glutamate
Other names: formiminoglutamase; Formiminoglutamate hydrolase
Class: Hydrolases (EC 3.-.-.-) > Acting on carbon-nitrogen bonds, other than peptide bonds (EC 3.5.-.-) > In linear amidines (EC 3.5.3.-)
Rhea reactions: N-formimidoyl-L-glutamate + H2O = formamide + L-glutamate (RHEA:22492)
Cofactors recorded on its proteins: Mn(2+) (96)
Pathways recorded on its proteins:
- Amino-acid degradation; L-histidine degradation into L-glutamate; L-glutamate from N-formimidoyl-L-glutamate (hydrolase route) (96)

Swiss-Prot proteins (96 in 96 organisms):
- Aeromonas hydrophila subsp. hydrophila (strain ATCC 7966 / DSM 30187 / BCRC 13018 / CCUG 14551 / JCM 1027 / KCTC 2358 / NCIMB 9240 / NCTC 8049): hutG (A0KF85)
- Aeromonas salmonicida (strain A449): hutG (A4SSN4)
- Aliivibrio fischeri (strain ATCC 700601 / ES114) (Vibrio fischeri): hutG (Q5E0C4)
- Aromatoleum aromaticum (strain DSM 19018 / LMG 30748 / EbN1) (Azoarcus sp. (strain EbN1)): hutG (Q5NZY1)
- Bacillus subtilis (strain 168): hutG (P42068)
- Bordetella bronchiseptica (strain ATCC BAA-588 / NCTC 13252 / RB50) (Alcaligenes bronchisepticus): hutG (Q7WJ55)
- Chromobacterium violaceum (strain ATCC 12472 / DSM 30191 / JCM 1249 / CCUG 213 / NBRC 12614 / NCIMB 9131 / NCTC 9757 / MK): hutG (P60109)
- Citrobacter koseri (strain ATCC BAA-895 / CDC 4225-83 / SGSC4696): hutG (A8AJ18)
- Clostridium tetani (strain Massachusetts / E88): hutG (Q893K6)
- Corynebacterium efficiens (strain DSM 44549 / YS-314 / AJ 12310 / JCM 11189 / NBRC 100395): hutG (Q8FQ76)
- Cupriavidus necator (strain ATCC 17699 / DSM 428 / KCTC 22496 / NCIMB 10442 / H16 / Stanier 337) (Ralstonia eutropha): hutG (Q0KFM5)
- Cupriavidus pinatubonensis (strain JMP 134 / LMG 1197) (Cupriavidus necator (strain JMP 134)): hutG (Q471H6)
- Enterobacter sp. (strain 638): hutG (A4W8B2)
- Fusobacterium nucleatum subsp. nucleatum (strain ATCC 25586 / DSM 15643 / BCRC 10681 / CIP 101130 / JCM 8532 / KCTC 2640 / LMG 13131 / VPI 4355): hutG (Q8RFN0)
- Geobacillus kaustophilus (strain HTA426): hutG (Q5L086)
- Geobacillus sp. (strain WCH70): hutG (C5DA16)
- Geobacillus thermodenitrificans (strain NG80-2): hutG (A4IMP1)
- Hahella chejuensis (strain KCTC 2396): hutG (Q2SEP7)
- Halalkalibacterium halodurans (strain ATCC BAA-125 / DSM 18197 / FERM 7344 / JCM 9153 / C-125) (Bacillus halodurans): hutG (Q9KBE3)
- Halobacterium salinarum (strain ATCC 29341 / DSM 671 / R1): hutG (B0R542)
- Halobacterium salinarum (strain ATCC 700922 / JCM 11081 / NRC-1) (Halobacterium halobium): hutG (Q9HQD7)
- Klebsiella aerogenes (Enterobacter aerogenes): hutG (P19452)
- Klebsiella pneumoniae subsp. pneumoniae (strain ATCC 700721 / MGH 78578): hutG (A6T6K8)
- Klebsiella variicola (strain 342) (Klebsiella pneumoniae): hutG (B5XZ82)
- Legionella pneumophila (strain Lens): hutG (Q5WYJ0)
- Legionella pneumophila (strain Paris): hutG (Q5X741)
- Legionella pneumophila subsp. pneumophila (strain Philadelphia 1 / ATCC 33152 / DSM 7513): hutG (Q5ZXM2)
- Lysinibacillus sphaericus (strain C3-41): hutG (B1HQK2)
- Macrococcoides caseolyticum (strain JCSC5402) (Macrococcus caseolyticus): hutG (B9E7J8)
- Nocardia farcinica (strain IFM 10152): hutG (Q5Z0G1)
- Paraburkholderia phytofirmans (strain DSM 17436 / LMG 22146 / PsJN) (Burkholderia phytofirmans): hutG (B2TFB8)
- Paraburkholderia xenovorans (strain LB400): hutG (Q13PQ0)
- Photobacterium profundum (strain SS9): hutG (Q6LQ58)
- Photorhabdus laumondii subsp. laumondii (strain DSM 15139 / CIP 105565 / TT01) (Photorhabdus luminescens subsp. laumondii): hutG (P60110)
- Pseudomonas aeruginosa (strain ATCC 15692 / DSM 22644 / CIP 104116 / JCM 14847 / LMG 12228 / 1C / PRS 101 / PAO1): PA3175 (Q9HZ59)
- Pseudomonas aeruginosa (strain LESB58): PLES_18931 (B7V9J1)
- Pseudomonas aeruginosa (strain UCBPP-PA14): PA14_23170 (Q02PY1)
- Pseudomonas fluorescens (strain ATCC BAA-477 / NRRL B-23932 / Pf-5): PFL_0349 (Q4KJT9)
- Pseudomonas paraeruginosa (strain DSM 24068 / PA7) (Pseudomonas aeruginosa (strain PA7)): PSPA7_1954 (A6V2Q0)
- Psychrobacter cryohalolentis (strain ATCC BAA-1226 / DSM 17306 / VKM B-2378 / K5): hutG (Q1Q9E3)
- Ralstonia nicotianae (strain ATCC BAA-1114 / GMI1000) (Ralstonia solanacearum): hutG (Q8XW30)
- Rhodococcus jostii (strain RHA1): hutG (Q0S7R0)
- Rhodococcus opacus (strain B4): hutG (C1BBD1)
- Salmonella agona (strain SL483): hutG (B5F066)
- Salmonella arizonae (strain ATCC BAA-731 / CDC346-86 / RSK2980): hutG (A9MJF2)
- Salmonella choleraesuis (strain SC-B67): hutG (Q57RG9)
- Salmonella dublin (strain CT_02021853): hutG (B5FP55)
- Salmonella enteritidis PT4 (strain P125109): hutG (B5QX59)
- Salmonella gallinarum (strain 287/91 / NCTC 13346): hutG (B5R755)
- Salmonella heidelberg (strain SL476): hutG (B4TC42)
- Salmonella newport (strain SL254): hutG (B4SZJ1)
- Salmonella paratyphi A (strain AKU_12601): hutG (B5BC36)
- Salmonella paratyphi A (strain ATCC 9150 / SARB42): hutG (Q5PG59)
- Salmonella paratyphi B (strain ATCC BAA-1250 / SPB7): hutG (A9MTJ4)
- Salmonella paratyphi C (strain RKS4594): hutG (C0PWX6)
- Salmonella schwarzengrund (strain CVM19633): hutG (B4TQT3)
- Salmonella typhi: hutG (Q8Z899)
- Salmonella typhimurium (strain LT2 / SGSC1412 / ATCC 700720): hutG (Q8ZQR1)
- Staphylococcus aureus (strain COL): hutG (Q5HDM3)
- Staphylococcus aureus (strain JH1): hutG (A6U459)
- Staphylococcus aureus (strain JH9): hutG (A5IVB6)
- Staphylococcus aureus (strain MRSA252): hutG (Q6GEA1)
- Staphylococcus aureus (strain MSSA476): hutG (Q6G6Y7)
- Staphylococcus aureus (strain MW2): hutG (Q8NV63)
- Staphylococcus aureus (strain Mu3 / ATCC 700698): hutG (A7X5U0)
- Staphylococcus aureus (strain Mu50 / ATCC 700699): hutG (P63570)
- Staphylococcus aureus (strain N315): hutG (P99158)
- Staphylococcus aureus (strain NCTC 8325 / PS 47): hutG (Q2FVT2)
- Staphylococcus aureus (strain Newman): hutG (A6QJH5)
- Staphylococcus aureus (strain USA300 / TCH1516): hutG (A8Z523)
- Staphylococcus aureus (strain USA300): hutG (Q2FEG2)
- Staphylococcus aureus (strain bovine RF122 / ET3-1): hutG (Q2YYV4)
- Staphylococcus carnosus (strain TM300): hutG (B9DLS6)
- Staphylococcus epidermidis (strain ATCC 12228 / FDA PCI 1200): hutG (Q8CNA3)
- Staphylococcus epidermidis (strain ATCC 35984 / DSM 28319 / BCRC 17069 / CCUG 31568 / BM 3577 / RP62A): hutG (Q5HLR4)
- Staphylococcus haemolyticus (strain JCSC1435): hutG (Q4L8J3)
- Streptococcus gordonii (strain Challis / ATCC 35105 / BCRC 15272 / CH1 / DL1 / V288): hutG (A8AZ72)
- Streptococcus pyogenes serotype M1: hutG (Q99XQ9)
- Streptococcus pyogenes serotype M12 (strain MGAS2096): hutG (Q1J9E8)
- Streptococcus pyogenes serotype M12 (strain MGAS9429): hutG (Q1JJJ7)
- Streptococcus pyogenes serotype M18 (strain MGAS8232): hutG (Q8NZ45)
- Streptococcus pyogenes serotype M2 (strain MGAS10270): hutG (Q1JEK0)
- Streptococcus pyogenes serotype M28 (strain MGAS6180): hutG (Q48QY8)
- Streptococcus pyogenes serotype M3 (strain ATCC BAA-595 / MGAS315): hutG (P0CZ66)
- Streptococcus pyogenes serotype M3 (strain SSI-1): hutG (P0CZ67)
- Streptococcus pyogenes serotype M4 (strain MGAS10750): hutG (Q1J4B6)
- Streptococcus pyogenes serotype M49 (strain NZ131): hutG (B5XIY3)
- Streptococcus pyogenes serotype M5 (strain Manfredo): hutG (A2RGS6)
- Streptococcus pyogenes serotype M6 (strain ATCC BAA-946 / MGAS10394): hutG (Q5X9K2)
- Trypanosoma cruzi (strain CL Brener): Tc00.1047053507031.90 (Q4DSA0)
- Vibrio cholerae serotype O1 (strain ATCC 39315 / El Tor Inaba N16961): hutG (Q9KSQ2)
- Vibrio cholerae serotype O1 (strain ATCC 39541 / Classical Ogawa 395 / O395): hutG (A5F1X7)
- Vibrio cholerae serotype O1 (strain M66-2): hutG (C3LLQ0)
- Vibrio parahaemolyticus serotype O3:K6 (strain RIMD 2210633): hutG (Q87Q75)
- Vibrio vulnificus (strain CMCP6): hutG (Q8DA19)
- Vibrio vulnificus (strain YJ016): hutG (P60111)
